# PPM1D
Organism: Homo sapiens
Modification: phosphorylation
Protein name: Protein phosphatase 1D

Substrates and sites (the sources may list a subunit or partner of the modifying enzyme):
- ATM: Ser1981 [KEA, REACH, SIGNOR; PMID 15510216, 16949371]
- CDS1: Thr68 [KEA; PMID 10973490]
- CHEK1: Ser345 [KEA, REACH, SIGNOR; PMID 11390642, 15870257, 18265945]
- CHEK2: Thr68 [KEA, REACH, SIGNOR; PMID 10973490, 16311512, 23666059]; Ser516 [KEA; PMID 12855706]
- H2AX: Ser140 [SIGNOR; PMID 20118229]
- MAPK12: Thr183 [SIGNOR; PMID 15870257]
- MAPK14: Thr180 [KEA; PMID 12758252]; Tyr182 [KEA; PMID 15659558]
- MDM2: Ser395 [NCI-PID, REACH, SIGNOR; PMID 17936559, 18265945]
- RPS6KA1: Ser221 [KEA; PMID 7642538]
- RPS6KA3: Ser227 [KEA, SIGNOR; PMID 10980595, 15206906]; Ser369 [SIGNOR; PMID 15206906]; Ser386 [SIGNOR; PMID 15206906]; Thr577 [SIGNOR; PMID 15206906]
- TP53: Ser15 [REACH, SIGNOR, Sparser; PMID 15870257, 23386996, 27764791, 28903382, 31452770]